Regulon: USA300HOU_2339 regulon
Species: Staphylococcus aureus subsp. aureus USA300_TCH1516
Database: Abasy Atlas

Targets (11):
- USA300HOU_2667, intercellular adhesion protein D
- USA300HOU_2666, N-glycosyltransferase PgaC
- Sauraur_010100000164, hypothetical protein
- USA300HOU_2646, LPXTG family cell wall surface anchor protein
- USA300HOU_2669, intercellular adhesion protein C
- USA300HOU_2668, intercellular adhesion protein B
- Sauraur_010100014797, intercellular adhesion protein D
- Sauraur_010100014782, intercellular adhesion protein C
- Sauraur_010100014802, N-glycosyltransferase PgaC
- USA300HOU_0123, staphylococcal accessory regulator H1
- Sauraur_010100014655, LPXTG family cell wall surface anchor protein
